superpathway of D-glucarate and D-galactarate degradation

Organism: Escherichia coli K-12 MG1655
Source: EcoCyc 27.1

Reactions in order:
[D-galactarate degradation I]
1. galactarate => 5-dehydro-4-deoxy-D-glucarate + H2O (EC 4.2.1.42; GALACTARDEHYDRA-RXN)
   enzyme: galactarate dehydratase, encoded by garD (b3128); cofactors: Fe2+; activated by 2-mercaptoethanol; inhibited by potassium cyanide, diphosphate, citrate, phosphate, cacodylate; Km galactarate 800 µM; kcat galactarate 22 /s; evidence: experimental, PMID 4285952, 9772162, 31811683. Note: Galactarate dehydratase is catalytically inactive in the absence of Fe2+, Mn2+ and β-mercaptoethanol; however, under certain conditions, the enzyme is inhibited by Mn2+ [PMID 9772162].  The enzyme was originally isolated from E. coli strain CR63MA, but is present in other strains including K-12 [PMID 4285952].
2. 5-dehydro-4-deoxy-D-glucarate <=> (2R)-tartronate semialdehyde + pyruvate (EC 4.1.2.20; KDGALDOL-RXN)
   enzyme: α-dehydro-β-deoxy-D-glucarate aldolase, encoded by garL (b3126); cofactors: Mg2+; inhibited by a pentaric acid, chloride, nitrate, a hexaric acid, 3-deoxy-α-D-manno-octulosonate (competitive), fluoride, EDTA, 2-dehydro-3-deoxy-D-gluconate 6-phosphate (competitive), hydrogen cyanide, D-glucarate, 2-keto-D-gluconate (competitive), ketodeoxyheptonate, a tetrarate, a hexonic acid, acetate, a hexuronate, bromide, diphosphate, galactarate, a xylarate; Km 5-dehydro-4-deoxy-D-glucarate 0.065 µM, 5-dehydro-4-deoxy-D-glucarate 65 µM; kcat 5-dehydro-4-deoxy-D-glucarate 27.3 /s; evidence: experimental, PMID 9772162, 10393309. Note: The enzyme was first isolated from E. coli strain CR63MA but is known to occur in other strains including K-12 [PMID 6999115].  The equilibrium constant lies far in the direction of cleavage.
3. (2R)-tartronate semialdehyde + NAD(P)H + H+ => NAD(P)+ + D-glycerate (EC 1.1.1.60; TSA-REDUCT-RXN)
   enzyme: tartronate semialdehyde reductase, encoded by garR (b3125); evidence: experimental, PMID 9772162
4. ATP + D-glycerate => H+ + 2-phospho-D-glycerate + ADP (EC 2.7.1.165; GKI-RXN)
   enzyme: glycerate 2-kinase, encoded by garK (b3124); Km D-glycerate 56 µM, ATP 200 µM, D-glycerate 51 µM, ATP 61 µM; kcat ATP 2.5 /s; evidence: experimental, PMID 4887503, 9772162, 25823014, 18675808
   enzyme: glycerate 2-kinase, encoded by glxK (b0514); Km D-glycerate 86 µM, ATP 121 µM, D-glycerate 70 µM, ATP 50 µM; evidence: experimental, PMID 4887503, 25823014, 18675808. Note: The enzyme is specific for the D isomer of glycerate [PMID 4887503].
[D-glucarate degradation I]
5. D-glucarate => 5-dehydro-4-deoxy-D-glucarate + H2O (EC 4.2.1.40; GLUCARDEHYDRA-RXN)
   enzyme: D-glucarate dehydratase, encoded by gudD (b2787); cofactors: Mg2+; inhibited by Mn2+, p-chloromercuriphenylsulfonate, galactarate, xylarohydroxamate (competitive), 4-deoxy-D-glucarate (competitive), Co2+, D-idarate, L-tartrate; Km D-glucarate 60 µM; evidence: experimental, PMID 9772162, 10769114, 11513584. Note: The enzyme was originally isolated from E. coli strain CR63MA, but is present in other strains including K-12 [PMID 13971911]  The Km for L-idarate is 16 µM [PMID 9772162].

Genes (6): garD, garL, garR, garK, glxK, gudD

Identifier: GLUCARGALACTSUPER-PWY
Synonyms: D-glucarate and D-galactarate catabolism super-pathway; aldarate catabolism
Sub-pathways: D-galactarate degradation I; D-glucarate degradation I
Linked pathways: 2-phospho-D-glycerate -> glycolysis I (from glucose 6-phosphate); pyruvate -> glycolysis I (from glucose 6-phosphate)
